Equation: 3-oxoadipate + NAD(+) = maleylacetate + NADH + H(+)
Left side:
- 3-oxoadipate [3-oxoadipate(2−)]: CHEBI:15775; formula C6H6O5, charge -2; SMILES O=C([O-])CCC(=O)CC(=O)[O-]
- NAD(+) [NAD(1−)]: CHEBI:57540; formula C21H26N7O14P2, charge -1; SMILES NC(=O)c1ccc[n+]([C@@H]2O[C@H](COP(=O)([O-])OP(=O)([O-])OC[C@H]3O[C@@H](n4cnc5c(N)ncnc54)[C@H](O)[C@@H]3O)[C@@H](O)[C@H]2O)c1
Right side:
- maleylacetate: CHEBI:16468; formula C6H4O5, charge -2; SMILES O=C([O-])/C=C\C(=O)CC(=O)[O-]
- NADH [NADH(2−)]: CHEBI:57945; formula C21H27N7O14P2, charge -2; SMILES NC(=O)C1=CN([C@@H]2O[C@H](COP(=O)([O-])OP(=O)([O-])OC[C@H]3O[C@@H](n4cnc5c(N)ncnc54)[C@H](O)[C@@H]3O)[C@@H](O)[C@H]2O)C=CC1
- H(+) [hydron]: CHEBI:15378; formula H, charge 1; SMILES [H+]
Reaction SMILES (left to right): O=C([O-])CCC(=O)CC(=O)[O-].NC(=O)C1=CC=C[N+]([C@@H]2O[C@H](COP(=O)([O-])OP(=O)([O-])OC[C@H]3O[C@@H](N4C=NC5=C4N=CN=C5N)[C@H](O)[C@@H]3O)[C@@H](O)[C@H]2O)=C1>>O=C([O-])/C=C\C(=O)CC(=O)[O-].NC(=O)C1=CN([C@@H]2O[C@H](COP(=O)([O-])OP(=O)([O-])OC[C@H]3O[C@@H](N4C=NC5=C4N=CN=C5N)[C@H](O)[C@@H]3O)[C@@H](O)[C@H]2O)C=CC1.[H+]
Status: approved, chemically balanced.

Enzymes curated in Swiss-Prot (12 proteins, 10 organisms):
- Rhizobium sp. (strain MTP-10005): graC (A1IIX4; physiological direction right-to-left; experimental; PMID:17158677, PMID:27040018)
- Sphingobium chlorophenolicum: pcpE (Q8KN40; physiological direction right-to-left; experimental; PMID:19242755, PMID:29273747, PMID:12169590)
- Sphingobium indicum (strain DSM 16413 / CCM 7287 / MTCC 6362 / UT26 / NBRC 101211 / UT26S) (Sphingobium japonicum): linF (Q5W9E3; experimental; PMID:15659662)
- Burkholderia cepacia (Pseudomonas cepacia): tftE (Q45072)
- Cupriavidus pinatubonensis (strain JMP 134 / LMG 1197) (Cupriavidus necator (strain JMP 134)): tfdFI (P27137); tfdFII (P94135)
- Delftia acidovorans (Pseudomonas acidovorans) (Comamonas acidovorans): tfdF (Q93T12; by similarity)
- Pseudomonas aeruginosa: clcE (O87612)
- Pseudomonas knackmussii (strain DSM 6978 / CCUG 54928 / LMG 23759 / B13): clcE (O30847)
- Pseudomonas sp. (strain P51): tcbF (P27101)
- Rhodococcus opacus (Nocardia opaca): macA (O84992); (P56870)

Literature: PMID:7387635, PMID:8226615

Enzyme classification: EC 1.3.1.32, maleylacetate reductase
Cross-references: MetaCyc MALEYLACETATE-REDUCTASE-RXN; KEGG R02988
Rhea entry RHEA:16981.
